Reaction: 2-oxoglutarate + O2 + heptyl sulfate = CO2 + H(+) + succinate + sulfate + heptanal
Mass and charge balanced.

The same reaction in each source database:
- MetaCyc: heptyl sulfate + dioxygen + 2-oxoglutarate => 1-heptanal + succinate + CO2 + sulfate + H+
- Rhea: heptyl sulfate + 2-oxoglutarate + O2 = heptanal + sulfate + succinate + CO2 + H(+)

Names: alkyl sulfatase
EC numbers: 1.14.11.77 (alkyl sulfatase)
Source identifiers: MetaCyc RXN-20184, Rhea 65732
MetaNetX MNXR164644
